signal recognition particle 43 kDa protein
KEGG ortholog K12271
Symbol: SRP43, CAO

Functional classification
* KEGG Orthology (KO) > Brite Hierarchies > Protein families: signaling and cellular processes > Secretion system
* Secretion system > Sec (secretion) system > Eukaryotic Sec-SRP protein

Genes in model organisms
* Arabidopsis thaliana (thale cress): CAO
* Oryza sativa japonica (Japanese rice): OJ1004C08.7

Cross-references
* TC: 3.A.5.1.2

References
* Falk S and Sinning I. cpSRP43 is a novel chaperone specific for light-harvesting chlorophyll a,b-binding proteins. J Biol Chem 285:21655-61 (2010) doi:10.1074/jbc.C110.132746
